Organism: Homo sapiens

Regulation collected from pathway and interaction resources:
- AR (Androgen receptor) regulates transcription of [this gene product] [HTRIdb; PMID 20610535]

Intercellular roles and location: intracellular, transmembrane, transmembrane predicted

Target: WBP1L
Identifier: Q9NX94
Protein name: WW domain binding protein 1-like